Text mining of the figure suggests these Homo sapiens genes: RIPK1, RIPK3, MLKL, IL16, CCL20, DUOX2, IL1B

Caption: A Model for cFLIPs-Dependent Lethal Ileitis(A) The complex IIb spontaneously forms in IECs overexpressing cFLIPs. As cFLIPs blocks activation of caspase 8, the complex IIb evolves into the necrosome, resulting in oligomerization of MLKL and subsequent membrane permeabilization.(B) Necroptotic cells of IECs release DAMPs that subsequently activate nearby macrophages or dendritic cells, resulting in IL-1β production. In addition to the release of DAMPs, IECs in response to IL-1β produce CCL20 that recruits CCR6-positive ILC3s into IECs. Recruited IEC3s are activated by IL-1β and release IL-22 that acts on IECs, resulting in upregulation of Reg3b, Reg3g, Duox2, and Duoxa2. Importantly, aberrantly activated ILC3s induce apoptosis of IECs possibly through upregulation of several ROS-producing enzymes. Apoptotic IECs might enhance inflammation and further activate ILC3s. Thus blockade of the necroptotic pathway and depletion of ILC3s or Il22 suppress lethal ileitis.
Paper: Necroptosis of Intestinal Epithelial Cells Induces Type 3 Innate Lymphoid Cell-Dependent Lethal Ileitis. Ryodai Shindo, et al. iScience. 2019 May 31;15:536-551. PMC6538961, F7
Pathway figure: A Model for cFLIPs-Dependent Lethal Ileitis(A) The complex IIb spontaneously forms in IECs overexpressing cFLIPs
